Organism: Homo sapiens
Source: miRTarBase
Content: experimentally tested microRNA to target interactions; genes are those of the organism named

Weak evidence from HITS-CLIP, PMID 19536157 (5):
C10orf105, RANBP6, PPP1R3E, MTF1, MTHFD1L

Weak evidence from HITS-CLIP, PMID 23313552 (3):
- ATP11A (ATPase phospholipid transporting 11A)
- RABGEF1 (RAB guanine nucleotide exchange factor 1)
- HOOK3 (hook microtubule tethering protein 3)

Weak evidence from HITS-CLIP, PMID 23824327 (8):
ADH5, DYRK4, SLC35G1, SV2C, TAOK1, TAS2R30, TNFAIP3, ULBP3

Weak evidence from HITS-CLIP, PMID 27418678 (2):
- NFATC3 (nuclear factor of activated T cells 3)
- ATP5PB (ATP synthase peripheral stalk-membrane subunit b)

Weak evidence from PAR-CLIP, PMID 20371350 (9):
- AURKA (aurora kinase A)
- GRPEL2 (GrpE like 2, mitochondrial)
- GTPBP3 (GTP binding protein 3, mitochondrial)
- RPL41 (ribosomal protein L41)
- SLC31A1 (solute carrier family 31 member 1)
- TAF7 (TATA-box binding protein associated factor 7)
- TEF (TEF transcription factor, PAR bZIP family member)
- TOB2 (transducer of ERBB2, 2)
- USP45 (ubiquitin specific peptidase 45)

Weak evidence from PAR-CLIP, PMID 21572407 (7):
BEND4 CBX4 CCNG1 H3-5 PMAIP1 PPP1R12A TJAP1

Weak evidence from PAR-CLIP, PMID 22012620 (4):
HEPHL1, ZNF566, PCSK1, EIF4H

Weak evidence from PAR-CLIP, PMID 22100165 (6):
- FOXO1 (forkhead box O1)
- HPS4 (HPS4 biogenesis of lysosomal organelles complex 3 subunit 2)
- KDM5A (lysine demethylase 5A)
- NDUFV3 (NADH:ubiquinone oxidoreductase subunit V3)
- TMEM245 (transmembrane protein 245)
- TRPV2 (transient receptor potential cation channel subfamily V member 2)

Weak evidence from PAR-CLIP, PMID 23446348 (8):
- AMD1 (adenosylmethionine decarboxylase 1)
- CDC5L (cell division cycle 5 like)
- CYGB (cytoglobin)
- H3-3B (H3.3 histone B)
- MRPL51 (mitochondrial ribosomal protein L51)
- MSANTD4 (Myb/SANT DNA binding domain containing 4 with coiled-coils)
- PPP2CA (protein phosphatase 2 catalytic subunit alpha)
- RPRD2 (regulation of nuclear pre-mRNA domain containing 2)

Weak evidence from PAR-CLIP, PMID 23592263 (1):
- TERF2IP (TERF2 interacting protein)

Weak evidence from PAR-CLIP, PMID 24398324 (1):
- NRAS (NRAS proto-oncogene, GTPase)

Weak evidence from PAR-CLIP, PMID 26701625 (4):
- GATAD2A (GATA zinc finger domain containing 2A)
- NCAN (neurocan)
- ACTG1 (actin gamma 1)
- ACACA (acetyl-CoA carboxylase alpha)

Weak evidence from PAR-CLIP, PMID 27292025 (3):
- OCLN (occludin)
- CALM1 (calmodulin 1)
- RPL13A (ribosomal protein L13a)

microRNA: hsa-miR-523-5p
